A KEGG ortholog group

[Pathways]
* Calcium signaling pathway (map04020)
* Neuroactive ligand-receptor interaction (map04080)
* Neuroactive ligand signaling (map04082)
* Cholinergic synapse (map04725)
* Taste transduction (map04742)
* Regulation of actin cytoskeleton (map04810)
* Insulin secretion (map04911)
* Salivary secretion (map04970)
* Gastric acid secretion (map04971)
* Pancreatic secretion (map04972)
* Alzheimer disease (map05010)
* Pathways of neurodegeneration - multiple diseases (map05022)

[Diseases]
* Prune belly syndrome (H02129)

[Functional classification]
* KEGG Orthology (KO) > Brite Hierarchies > Protein families: signaling and cellular processes > G protein-coupled receptors
* G protein-coupled receptors > Rhodopsin family > Biogenic amine > Acetylcholine (muscarinic)

This ortholog is muscarinic acetylcholine receptor M3.
KEGG ortholog K04131
Symbol: CHRM3

[Genes in model organisms]
* Homo sapiens (human): CHRM3
* Mus musculus (house mouse): Chrm3
* Drosophila melanogaster (fruit fly): mAChR-A, mAChR-B
* Caenorhabditis elegans (nematode): gar-1, gar-2, gar-3
* Rattus norvegicus (rat): Chrm3
* Danio rerio (zebrafish): chrm3b, chrm3a

[Cross-references]
* GO: 0016907

[References]
* Hwang JM et al. Cloning and functional characterization of a Caenorhabditis elegans muscarinic acetylcholine receptor. Receptors Channels 6:415-24 (1999)
* Andre C et al. Cultured neurons from mouse brain reproduce the muscarinic receptor profile of their tissue of origin. Eur J Neurosci 6:1691-701 (1994) PMID:7874308
